Organism: Staphylococcus aureus (strain bovine RF122 / ET3-1)

Sub-pathway: D-fructose 6-phosphate from N-acetylneuraminate
Step 1 of 5: N-acetylneuraminate lyase, gene nanA (SAB0252c), UniProt Q2YVB1, EC 4.1.3.3
  aceneuramate = aldehydo-N-acetyl-D-mannosamine + pyruvate [RHEA:23296]
  Location: Cytoplasm
  Evidence for the pathway: by sequence model
Step 3 of 5: N-acetylmannosamine-6-phosphate 2-epimerase, gene nanE (SAB0255), UniProt Q2YVA8, EC 5.1.3.9
  an N-acyl-D-mannosamine 6-phosphate => an N-acyl-D-glucosamine 6-phosphate [RHEA:23932]
  aldehydo-N-acetyl-D-mannosamine 6-phosphate => N-acetyl-D-glucosamine 6-phosphate [RHEA:25257]
  Function: Epimerase involved in the degradation of sialic acid. Converts N-acetylmannosamine-6-phosphate (ManNAc-6-P) to N-acetylglucosamine-6-phosphate (GlcNAc-6-P).
  Evidence for the pathway: by sequence model
Step 5 of 5: Glucosamine-6-phosphate deaminase, gene nagB (SAB0519), UniProt Q2YS95, EC 3.5.99.6
  alpha-D-glucosamine 6-phosphate + H2O = beta-D-fructose 6-phosphate + NH4(+) [RHEA:12172]
  Function: Catalyzes the reversible isomerization-deamination of glucosamine 6-phosphate (GlcN6P) to form fructose 6-phosphate (Fru6P) and ammonium ion.
  Evidence for the pathway: by sequence model

Pathway: N-acetylneuraminate degradation (amino-sugar metabolism) in Staphylococcus aureus (strain bovine RF122 / ET3-1).
